Regulon: MetR regulon
Species: Loktanella vestfoldensis SKA53
Database: RegPrecise 3
Biological process: Methionine biosynthesis
Effector: Homocysteine
Regulator family: LysR
Regulator locus tag: SKA53_15331
Regulog: MetR - Rhodobacterales
Regulator type: Transcription factor
Regulation mode: repressor (activator)
Size: 3 genes in 3 operons
Method: comparative genomics reconstruction; positions are relative to the first gene's start codon

Regulated operons:
Operon metF
  Site: ATGAATTTGTCTCAA at -60 (score 4.4)
  metF (SKA53_15326): 5,10-methylenetetrahydrofolate reductase (EC 1.5.1.20)
Operon metH
  Site: GTGAATGAGTTTCAT at -111 (score 4.7)
  metH (SKA53_15401): 5-methyltetrahydrofolate--homocysteine methyltransferase (EC 2.1.1.13)
Operon metR
  Site: TTGAGACAAATTCAT at -31 (score 4.4)
  metR (SKA53_15331): Homocysteine-responsive transcriptional regulator of methionine metabolism, LysR family
